Reaction catalysed:
- CDP-ethanolamine + an N-acyl-sphingoid base = an N-acyl-sphingoid 1-phosphoethanolamine + CMP + H(+)
- an N-acylsphing-4-enine + a 1,2-diacyl-sn-glycero-3-phosphoethanolamine = an N-acylsphing-4-enine 1-phosphoethanolamine + a 1,2-diacyl-sn-glycerol
Rhea reactions: an N-acylsphing-4-enine + a 1,2-diacyl-sn-glycero-3-phosphoethanolamine = an N-acylsphing-4-enine 1-phosphoethanolamine + a 1,2-diacyl-sn-glycerol (RHEA:36079); CDP-ethanolamine + an N-acylsphing-4-enine = an N-acylsphing-4-enine 1-phosphoethanolamine + CMP + H(+) (RHEA:45892); CDP-ethanolamine + an N-acyl-sphingoid base = an N-acyl-sphingoid 1-phosphoethanolamine + CMP + H(+) (RHEA:45896)
Cofactors recorded on its proteins: Mn(2+) (1)
Pathways recorded on its proteins:
- Sphingolipid metabolism (8)

Swiss-Prot proteins (10 in 7 organisms):
- Drosophila melanogaster (Fruit fly): Cpes (O77475)
- Gallus gallus (Chicken): SGMS1 (Q7T3T4)
- Homo sapiens (Human): SGMS1 (Q86VZ5), SGMS2 (Q8NHU3)
- Macaca fascicularis (Crab-eating macaque) (Cynomolgus monkey): SGMS2 (Q4R763)
- Mus musculus (Mouse): Sgms1 (Q8VCQ6), Sgms2 (Q9D4B1)
- Rattus norvegicus (Rat): Sgms1 (Q7TSX5), Sgms2 (Q4JM44)
- Sus scrofa (Pig): SGMS1 (A0AAS4)

This is EC 2.7.8.48, ceramide phosphoethanolamine synthase.
Other names: CPE synthase
Class: Transferases (EC 2.-.-.-) > Transferring phosphorus-containing groups (EC 2.7.-.-) > Transferases for other substituted phosphate groups (EC 2.7.8.-)
Comments:
- The enzyme from invertebrates, best studied from the fly Drosophila melanogaster, is common in arthropods, worms, bees, spiders, and scorpions, and has also been reported in deep-sea mussels and some sea snails, as well as protozoans and oomycetes.
- Its product, ceramide phosphoethanolamine, is synthesized as the main sphingolipid in cell membranes of arthropods, such as Drosophila and Musca.
- The invertebrate enzyme requires a Mn(II) cofactor.
- In mammals the activity has been shown to be catalyzed by members of the EC 2.7.8.27 family, such as SGMS1, SGMS2, and SAMD8.
- Formerly EC 2.7.8.n3.
